Regulator: SETBP1
Type: protein
Organism: Homo sapiens
Identifier: Q9Y6X0
Protein name: SET-binding protein

Targets:
1. SETBP1 up-regulates SET by binding. PMID 22566606
2. SETBP1 increases the expression of HOXA10 by transcriptional regulation (indirect). PMID 22566606
3. SETBP1 increases the expression of HOXA9 by transcriptional regulation (indirect). PMID 22566606